Organism: Homo sapiens
Source: HGNC, mainclass

Members (22):
BRCA1, BRCA2, BRIP1, ERCC4, FANCA, FANCB, FANCC, FANCD2, FANCE, FANCF, FANCG, FANCI, FANCL, FANCM, MAD2L2, PALB2, RAD51, RAD51C, RFWD3, SLX4, UBE2T, XRCC2

Category: FA complementation groups